Reaction: H2O + L-Kynurenine <-> L-Alanine + Anthranilate (SABIO-RK)

Aspergillus niger: kynureninase (EC 3.7.1.3). Source: Kynureninase-Type enzymes of Penicillum roqueforti, Aspergillus niger, Rhizopus stolonifer, and Pseudomonas fluorescens: further evidence for distinct kynureninase and hydroxykynureninase activities (PMID 164432).
  - L-Kynurenine + H2O => L-Alanine + Anthranilate; tissue mycelium; cofactor Pyridoxal phosphate; pH 7, 25 °C; concentration(Pyridoxal phosphate) 4e-06 M, Vmax 2.983e-07 katal l^-1, concentration(L-Kynurenine) 0 to 0.0004 M, Km(L-Kynurenine) 8e-05 M
  - L-Kynurenine + H2O => Anthranilate + L-Alanine; tissue mycelium; cofactor Pyridoxal phosphate; pH 7, 25 °C; concentration(L-Kynurenine) 0 to 0.0004 M, concentration(Pyridoxal phosphate) 4e-06 M, Km(L-Kynurenine) 8e-05 M, Vmax 4.067e-09 katal l^-1
Cupriavidus metallidurans: kynureninase (EC 3.7.1.3). Source: NAD biosynthesis: identification of the tryptophan to quinolinate pathway in bacteria (PMID 14700627).
  - H2O + L-Kynurenine => Anthranilate + L-Alanine; cofactor Pyridoxal phosphate; rate law Michaelis-Menten; recombinant; pH 8; Km(L-Kynurenine) 7e-05 ± 6e-05 M, kcat 4.52 s^-1, concentration(Pyridoxal phosphate) 5.6e-06 M, kcat/Km(L-Kynurenine) 6.4e+04 M^-1 s^-1, concentration(unknown compound) 0.2 mg/ml, concentration(L-Kynurenine) 0 to 0.01 M
Homo sapiens: kynureninase (EC 3.7.1.3), KYNU (Q16719). Source: Isolation and expression of a cDNA clone encoding human kynureninase (PMID 8706755).
  - L-Kynurenine + H2O => Anthranilate + L-Alanine; tissue Hep-G2 cell; cofactor Pyridoxal phosphate; recombinant; pH 8, 37 °C; concentration(L-Kynurenine) 5e-05 to 0.005 M, Km(L-Kynurenine) 0.000671 ± 3.7e-05 M, concentration(Pyridoxal phosphate) 5e-05 M, Vmax 1.917e-08 ± 3e-09 mol s^-1 g^-1
  - H2O + L-Kynurenine => Anthranilate + L-Alanine; tissue Hep-G2 cell; inhibited by o-Methoxybenzoylalanine; cofactor Pyridoxal phosphate
Homo sapiens: kynureninase (EC 3.7.1.3), KYNU (Q16719). Source: Cloning and recombinant expression of rat and human kynureninase (PMID 9180257).
  - L-Kynurenine + H2O => Anthranilate + L-Alanine; tissue liver; cofactor Pyridoxal phosphate; rate law Michaelis-Menten; recombinant; pH 8.5, 37 °C; concentration(Pyridoxal phosphate) 2e-05 M, Km(L-Kynurenine) 0.000438 ± 2e-05 M, Vmax 1.167e-08 ± 1.167e-09 M s^-1, concentration(L-Kynurenine) 1e-05 to 0.01 M, concentration(unknown compound) 0.18 mg/ml
Penicillium roqueforti: kynureninase (EC 3.7.1.3). Source: Kynureninase-Type enzymes of Penicillum roqueforti, Aspergillus niger, Rhizopus stolonifer, and Pseudomonas fluorescens: further evidence for distinct kynureninase and hydroxykynureninase activities (PMID 164432).
  - H2O + L-Kynurenine => L-Alanine + Anthranilate; tissue mycelium; cofactor Pyridoxal phosphate; pH 7, 25 °C; Vmax 2.783e-06 katal l^-1, concentration(Pyridoxal phosphate) 4e-06 M, Km(L-Kynurenine) 7.14e-05 M, concentration(L-Kynurenine) 0 to 0.0004 M
  - H2O + L-Kynurenine => L-Alanine + Anthranilate; tissue mycelium; cofactor Pyridoxal phosphate; pH 7, 25 °C; Km(L-Kynurenine) 0.0001 M, concentration(Pyridoxal phosphate) 4e-06 M, concentration(L-Kynurenine) 0 to 0.0004 M, Vmax 1.333e-09 katal l^-1
Pseudomonas fluorescens: kynureninase (EC 3.7.1.3), kynU (P83788). Source: The mechanism of kynurenine hydrolysis catalyzed by kynureninase (PMID 118164).
  - H2O + L-Kynurenine => L-Alanine + Anthranilate; rate law Michaelis-Menten; pH 8, 25 °C; concentration(unknown compound) 0.087 mg/ml, Km(L-Kynurenine) 3.5e-05 M, Vmax 0.0001617 mol s^-1 g^-1
  - H2O + L-Kynurenine => L-Alanine + Anthranilate; rate law Competitive product inhibition; pH 8, 25 °C; Vmax 0.0001617 mol s^-1 g^-1, Km(L-Kynurenine) 3.5e-05 M, concentration(unknown compound) 0.087 mg/ml, Ki(Anthranilate) 0.0018 M
  - L-Kynurenine + H2O => Anthranilate + L-Alanine; inhibited by o-Aminobenzaldehyde; rate law Noncompetitive inhibition; pH 8, 25 °C; concentration(o-Aminobenzaldehyde) 0 to 0.0001 M, Vmax 0.0001617 mol s^-1 g^-1, concentration(unknown compound) 0.087 mg/ml, Ki(o-Aminobenzaldehyde) 6.5e-06 M
Pseudomonas fluorescens: kynureninase (EC 3.7.1.3), kynU (P83788). Source: Reaction of Pseudomonas fluorescens kynureninase with beta-benzoyl-L-alanine: detection of a new reaction intermediate and a change in rate-determining step (PMID 15023073).
  - H2O + L-Kynurenine => Anthranilate + L-Alanine; rate law Michaelis-Menten; recombinant; pH 7.8, 25 °C; Km(L-Kynurenine) 3e-05 M, kcat/Km(L-Kynurenine) 6e+05 M^-1 s^-1, kcat 16 s^-1
  - H2O + L-Kynurenine => L-Alanine + Anthranilate; inhibited by beta-Benzoyl-L-alanine; rate law Competitive inhibition; recombinant; pH 7.8, 25 °C; Ki(beta-Benzoyl-L-alanine) 1e-05 M, Km(L-Kynurenine) 3e-05 M, concentration(beta-Benzoyl-L-alanine) 0.0005 M
Pseudomonas fluorescens: kynureninase (EC 3.7.1.3), kynU (P83788). Source: Kynureninase-Type enzymes of Penicillum roqueforti, Aspergillus niger, Rhizopus stolonifer, and Pseudomonas fluorescens: further evidence for distinct kynureninase and hydroxykynureninase activities (PMID 164432).
  - H2O + L-Kynurenine => Anthranilate + L-Alanine; cofactor Pyridoxal phosphate; pH 7, 25 °C; Vmax 2.383e-06 katal l^-1, concentration(L-Kynurenine) 0 to 0.0004 M, concentration(Pyridoxal phosphate) 4e-06 M, Km(L-Kynurenine) 7.14e-05 M
Rattus norvegicus: kynureninase (EC 3.7.1.3), Kynu (P70712). Source: Purification and Properties of Kynureninase from Rat Liver (PMID 7451426).
  - L-Kynurenine + H2O => L-Alanine + Anthranilate; tissue liver; cofactor Pyridoxal phosphate; rate law Michaelis-Menten; pH 7.7, 37 °C; Vmax 3.5e-07 mol s^-1 g^-1, Km(L-Kynurenine) 0.00024 M, concentration(L-Kynurenine) 5e-05 to 0.01 M, concentration(Pyridoxal phosphate) 2e-05 M
  - L-Kynurenine + H2O => Anthranilate + L-Alanine; tissue liver; cofactor Pyridoxal phosphate; rate law Michaelis-Menten; pH 7.7, 37 °C; Km(Pyridoxal phosphate) 1e-07 M, concentration(L-Kynurenine) 0.0005 M, concentration(Pyridoxal phosphate) 0 to 2.05e-05 M
  - H2O + L-Kynurenine => Anthranilate + L-Alanine; tissue liver; cofactor Pyridoxal phosphate; rate law Michaelis-Menten; pH 8.7, 37 °C; concentration(Pyridoxal phosphate) 2e-05 M, Km(L-Kynurenine) 0.00024 M, concentration(L-Kynurenine) 5e-05 to 0.01 M, Vmax 1.383e-06 mol s^-1 g^-1
  - L-Kynurenine + H2O => L-Alanine + Anthranilate; tissue liver; cofactor Pyridoxal phosphate; rate law Michaelis-Menten; pH 8.7, 37 °C; Km(Pyridoxal phosphate) 7.7e-07 M, concentration(Pyridoxal phosphate) 0 to 2.05e-05 M, concentration(L-Kynurenine) 0.0005 M
Rattus norvegicus: kynureninase (EC 3.7.1.3), Kynu (P70712). Source: Isolation and expression of a cDNA clone encoding human kynureninase (PMID 8706755).
  - H2O + L-Kynurenine => Anthranilate + L-Alanine; tissue liver; cofactor Pyridoxal phosphate; pH 8, 37 °C; concentration(Pyridoxal phosphate) 5e-05 M, concentration(L-Kynurenine) 0.0005 M, Km(L-Kynurenine) 0.000734 ± 0.000119 M
Rattus norvegicus: kynureninase (EC 3.7.1.3), Kynu (P70712). Source: Cloning and recombinant expression of rat and human kynureninase (PMID 9180257).
  - H2O + L-Kynurenine => Anthranilate + L-Alanine; tissue liver; cofactor Pyridoxal phosphate; rate law Michaelis-Menten; recombinant; pH 8.5, 37 °C; Km(L-Kynurenine) 0.00044 ± 2e-05 M, concentration(unknown compound) 0.78 mg/ml, Vmax 2.433e-08 ± 1.667e-10 M s^-1, concentration(L-Kynurenine) 1e-05 to 0.01 M, concentration(Pyridoxal phosphate) 2e-05 M
  - L-Kynurenine + H2O => Anthranilate + L-Alanine; tissue liver; inhibited by o-Methoxybenzoyladenine; cofactor Pyridoxal phosphate; rate law Competitive inhibition; recombinant; pH 8.5, 37 °C; concentration(L-Kynurenine) 0.00042 to 0.00046 M, concentration(o-Methoxybenzoyladenine) 5e-06 M, concentration(Pyridoxal phosphate) 2e-05 M, Ki(o-Methoxybenzoyladenine) 2.4e-06 ± 2e-07 M, concentration(unknown compound) 0.78 mg/ml
Rhizopus stolonifer: kynureninase (EC 3.7.1.3). Source: Kynureninase-Type enzymes of Penicillum roqueforti, Aspergillus niger, Rhizopus stolonifer, and Pseudomonas fluorescens: further evidence for distinct kynureninase and hydroxykynureninase activities (PMID 164432).
  - L-Kynurenine + H2O => L-Alanine + Anthranilate; tissue mycelium; cofactor Pyridoxal phosphate; pH 7, 25 °C; Vmax 6.95e-08 katal l^-1, concentration(Pyridoxal phosphate) 4e-06 M, Km(L-Kynurenine) 0.00025 M, concentration(L-Kynurenine) 0 to 0.0004 M